succinoglycan biosynthesis

Organisms with evidence: Salmonella enterica subsp. enterica serovar Typhimurium, Sinorhizobium meliloti 1021
Source: MetaCyc
The source copy stores no step order; order and directions below are inferred from shared metabolites.

Identifier: PWY-8133
Pathway class: Polysaccharide Biosynthesis
Expected taxonomic range: Pseudomonadota

Reaction steps:
1. UDP-α-D-galactose + di-trans,octa-cis-undecaprenyl phosphate => α-D-galactosyl-diphosphoundecaprenol + UMP (EC 2.7.8.6; 2.7.8.6-RXN)
   enzyme: undecaprenyl-phosphate galactose phosphotransferase [Salmonella enterica], encoded by rfbP (STM2082)
   enzyme: undecaprenyl-phosphate galactose phosphotransferase [Sinorhizobium meliloti], encoded by exoY (RB1069); located in inner membrane (sensu Gram-negative Bacteria)
2. UDP-α-D-glucose + α-D-galactosyl-diphosphoundecaprenol => beta-D-Glc-(1->3)-alpha-D-Gal-PP-Und + UDP + H+ (EC 2.4.1.-; RXN-21322)
   enzyme: glucosyltransferase [Sinorhizobium meliloti], encoded by exoA (RB1082); located in inner membrane (sensu Gram-negative Bacteria)
3. UDP-α-D-glucose + beta-D-Glc-(1->3)-alpha-D-Gal-PP-Und => beta-D-Glc-(1->4)-beta-D-Glc-(1->3)-alpha-D-Gal-diphosphoundecaprenol + UDP + H+ (EC 2.4.1.-; RXN-21323)
   enzyme: glucosyltransferase [Sinorhizobium meliloti], encoded by exoL (RB1081); located in cytosol
4. beta-D-Glc-(1->4)-beta-D-Glc-(1->3)-alpha-D-Gal-diphosphoundecaprenol + acetyl-CoA => 6-O-acetyl-beta-D-Glc-(1->4)-beta-D-Glc-(1->3)-alpha-D-Gal-PP-Und + coenzyme A (EC 2.3.1.-; RXN-21324)
   enzyme: acetyltransferase [Sinorhizobium meliloti], encoded by exoZ (RB1066); located in inner membrane (sensu Gram-negative Bacteria)
5. UDP-α-D-glucose + 6-O-acetyl-beta-D-Glc-(1->4)-beta-D-Glc-(1->3)-alpha-D-Gal-PP-Und => D-Glc-(1->4)-6-O-acetyl-beta-D-Glc-(1->4)-beta-D-Glc-(1->3)-alpha-D-Gal-PP-Und + UDP + H+ (EC 2.4.1.-; RXN-21325)
   enzyme: glucosyltransferase [Sinorhizobium meliloti], encoded by exoM (RB1083); located in inner membrane (sensu Gram-negative Bacteria)
6. UDP-α-D-glucose + D-Glc-(1->4)-6-O-acetyl-beta-D-Glc-(1->4)-beta-D-Glc-(1->3)-alpha-D-Gal-PP-Und => beta-D-Glc-(1->6)-beta-D-Glc-(1->4)-6-O-acetyl-beta-D-Glc-(1->4)-beta-D-Glc-(1->3)-alpha-D-Gal-diphosphoundecaprenol + UDP + H+ (EC 2.4.1.-; RXN-21326)
   enzyme: glucosyltransferase [Sinorhizobium meliloti], encoded by exoO (RB1084); located in cytosol
7. UDP-α-D-glucose + beta-D-Glc-(1->6)-beta-D-Glc-(1->4)-6-O-acetyl-beta-D-Glc-(1->4)-beta-D-Glc-(1->3)-alpha-D-Gal-diphosphoundecaprenol => beta-D-Glc-(1->6)-beta-D-Glc-(1->6)-beta-D-Glc-(1->4)-6-O-acetyl-beta-D-Glc-(1->4)-beta-D-Glc-(1->3)-alpha-D-Gal-PP-Und + UDP + H+ (EC 2.4.1.-; RXN-21327)
   enzyme: glucosyltransferase [Sinorhizobium meliloti], encoded by exoU (RB1071); located in cytosol
8. UDP-α-D-glucose + beta-D-Glc-(1->6)-beta-D-Glc-(1->6)-beta-D-Glc-(1->4)-6-O-acetyl-beta-D-Glc-(1->4)-beta-D-Glc-(1->3)-alpha-D-Gal-PP-Und => beta-D-Glc-(1->3)-beta-D-Glc-(1->6)-beta-D-Glc-(1->6)-beta-D-Glc-(1->4)-6-O-acetyl-beta-D-Glc-(1->4)-beta-D-Glc-(1->3)-alpha-D-Gal-PP-Und + UDP + H+ (EC 2.4.1.-; RXN-21328)
   enzyme: glucosyltransferase [Sinorhizobium meliloti], encoded by exoW (RB1073); located in inner membrane (sensu Gram-negative Bacteria)
9. beta-D-Glc-(1->3)-beta-D-Glc-(1->6)-beta-D-Glc-(1->6)-beta-D-Glc-(1->4)-6-O-acetyl-beta-D-Glc-(1->4)-beta-D-Glc-(1->3)-alpha-D-Gal-PP-Und + succinyl-CoA => 6-O-succinoyl-beta-D-Glc-(1->3)-beta-D-Glc-(1->6)-beta-D-Glc-(1->6)-beta-D-Glc-(1->4)-6-O-acetyl-beta-D-Glc-(1->4)-beta-D-Glc-(1->3)-alpha-D-Gal-PP-Und + coenzyme A (RXN-21329)
   enzyme: succinyltransferase [Sinorhizobium meliloti], encoded by exoH (RB1079); located in inner membrane (sensu Gram-negative Bacteria)
10. UDP-α-D-glucose + 6-O-succinoyl-beta-D-Glc-(1->3)-beta-D-Glc-(1->6)-beta-D-Glc-(1->6)-beta-D-Glc-(1->4)-6-O-acetyl-beta-D-Glc-(1->4)-beta-D-Glc-(1->3)-alpha-D-Gal-PP-Und => β-D-Glc-(1→3)-6-O-succinoyl-β-D-Glc-(1→3)-β-D-Glc-(1→6)-β-D-Glc-(1→6)-β-D-Glc-(1→4)-6-O-acetyl-β-D-Glc-(1→4)-β-D-Glc-(1→3)-α-D-Gal-PP-Und + UDP + H+ (EC 2.4.1.-; RXN-21330)
   no enzyme is linked to this step in the database
11. β-D-Glc-(1→3)-6-O-succinoyl-β-D-Glc-(1→3)-β-D-Glc-(1→6)-β-D-Glc-(1→6)-β-D-Glc-(1→4)-6-O-acetyl-β-D-Glc-(1→4)-β-D-Glc-(1→3)-α-D-Gal-PP-Und + phosphoenolpyruvate => 4,6-pyruvoyl-β-D-Glc-(1→3)-6-O-succinoyl-β-D-Glc-(1→3)-β-D-Glc-(1→6)-β-D-Glc-(1→6)-β-D-Glc-(1→4)-6-O-acetyl-β-D-Glc-(1→4)-β-D-Glc-(1→3)-α-D-Gal-PP-Und + phosphate (RXN-21331)
   enzyme: pyruvyltransferase [Sinorhizobium meliloti], encoded by exoV (RB1072)
12. 4,6-pyruvoyl-β-D-Glc-(1→3)-6-O-succinoyl-β-D-Glc-(1→3)-β-D-Glc-(1→6)-β-D-Glc-(1→6)-β-D-Glc-(1→4)-6-O-acetyl-β-D-Glc-(1→4)-β-D-Glc-(1→3)-α-D-Gal-PP-Und + H+ [out] => 4,6-pyruvoyl-β-D-Glc-(1→3)-6-O-succinoyl-β-D-Glc-(1→3)-β-D-Glc-(1→6)-β-D-Glc-(1→6)-β-D-Glc-(1→4)-6-O-acetyl-β-D-Glc-(1→4)-β-D-Glc-(1→3)-α-D-Gal-PP-Und [out] + H+ (RXN-22296)
   enzyme: transport of succinoglycan repeat unit, gene not recorded
13. 2 4,6-pyruvoyl-β-D-Glc-(1→3)-6-O-succinoyl-β-D-Glc-(1→3)-β-D-Glc-(1→6)-β-D-Glc-(1→6)-β-D-Glc-(1→4)-6-O-acetyl-β-D-Glc-(1→4)-β-D-Glc-(1→3)-α-D-Gal-PP-Und => succinoglycan + di-trans,octa-cis-undecaprenyl diphosphate + H+ (EC 2.4.99.-; RXN-22295)
   enzyme: O antigen ligase, gene not recorded
   follows step 11
14. 2 4,6-pyruvoyl-β-D-Glc-(1→3)-6-O-succinoyl-β-D-Glc-(1→3)-β-D-Glc-(1→6)-β-D-Glc-(1→6)-β-D-Glc-(1→4)-6-O-acetyl-β-D-Glc-(1→4)-β-D-Glc-(1→3)-α-D-Gal-PP-Und => succinoglycan dimer + di-trans,octa-cis-undecaprenyl diphosphate + H+ (EC 2.4.99.-; RXN-22429)
   enzyme: succinoglycan dimer polymerase, gene not recorded
   follows step 11, 12

Genes (11): rfbP, exoY, exoA, exoL, exoZ, exoM, exoO, exoU, exoW, exoH, exoV
